# HmgQ regulon

Organism: Shewanella piezotolerans WP3
Source: RegPrecise 3
Regulator type: Transcription factor
Regulation mode: activator (repressor)
Size: 3 genes in 2 operons
Method: comparative genomics reconstruction; positions are relative to the first gene's start codon

Regulated operons:
- hmgA-hpd. Site: ATCTAAAAAATAGAT at -123 (score 5.6). Genes: hmgA (swp_2870): Homogentisate 1,2-dioxygenase (EC 1.13.11.5); hpd (swp_2871): 4-hydroxyphenylpyruvate dioxygenase (EC 1.13.11.27).
- hmgQ. Site: ATCTATTTTTTAGAT at -46 (score 5.6). Genes: hmgQ (swp_2869): Tyrosine degradation transcriptional regulator, LysR family.

Biological process: Tyrosine degradation
Effector: 4-hydroxyphenylpyruvate
Regulator family: LysR
Regulator locus tag: swp_2869
Regulog: HmgQ - Shewanellaceae
